Enzyme: 3-hydroxybenzoate 2-monooxygenase
EC 1.14.99.23
Class: Oxidoreductases > Acting on paired donors, with incorporation or reduction of molecular oxygen > Miscellaneous
Systematic name: 3-hydroxybenzoate,hydrogen-donor:oxygen oxidoreductase (2-hydroxylating)
Also called: 3-hydroxybenzoate 2-hydroxylase; 3-HBA-2-hydroxylase

## Reaction
  3-hydroxybenzoate + reduced acceptor + O2 = 2,3-dihydroxybenzoate + acceptor + H2O

## Reactions in KEGG
  3-Hydroxybenzoate + Reduced acceptor + Oxygen <=> 2,3-Dihydroxybenzoate + Acceptor + H2O (R01508)

## Substrates
  3-hydroxybenzoate; reduced acceptor; O2

## Products
  2,3-dihydroxybenzoate; acceptor; H2O

## Pathways
  Benzoate degradation (map00362)
  Microbial metabolism in diverse environments (map01120)

## History
  EC 1.14.99.23 created 1984

## References
  Daumy GO and McColl AS. Induction of 3-hydroxybenzoate 2-hydroxylase in a Pseudomonas testosteroni mutant. J Bacteriol 149:384-5 (1982) PMID:7054148
